Jmjd1c (MGI:MGI:1918614)
Organism: Mus musculus
Type: Gene Ontology causal activity model

Annotated activities:
- Jmjd1c acts causally upstream of or within reproductive senescence [PMID 24006281]
- Jmjd1c acts causally upstream of or within male gonad development [PMID 24006281]
- Jmjd1c acts causally upstream of or within epithelial cell morphogenesis [PMID 24006281]
- Jmjd1c acts causally upstream of or within seminiferous tubule development [PMID 24006281]
- Jmjd1c acts causally upstream of or within male germ-line stem cell population maintenance [PMID 24006281]
- Jmjd1c acts causally upstream of or within maintenance of cell number [PMID 24006281]